MNXR180094: TR_met454_c_v_met1068_v_c

Reaction: PMF [side 1] + salicylate [side 2] = PMF [side 2] + salicylate [side 1]
Mass and charge balanced. Transport between compartments.
Compounds:
- PMF (MNXM01; mnx:PMF), H, charge 1, SMILES [H+]
- salicylate (MNXM730078; chebi:30762), C7H5O3, charge -1, SMILES O=C([O-])C1=C(O)C=CC=C1

The same reaction in each source database:
- ModelSEED rxn32067 (TR_met454_c_v_met1068_v_c): H+ [outside] + SALC [inside] = H+ [inside] + SALC [outside]
